Organism: Homo sapiens
Source: UniProt tissue, tissue

Members (3):
AZIN2, DBN1, DOCK3

Category: Pyramidal cells